Curated lipid reactions of one Mus musculus enzyme (SwissLipids):

1. H2O + hexadecanal + NAD+ => 2 H+ + hexadecanoate + NADH (RHEA:33741)
2. H2O + NAD+ + octanal => 2 H+ + NADH + octanoate (RHEA:44101)

The entry described above is Aldh3b3 (Aldehyde dehydrogenase family 3 member B3, J3QMK6), Mus musculus.